Pathway: L-arginine biosynthesis
Organism: Clostridium botulinum (strain Hall / ATCC 3502 / NCTC 13319 / Type A)

Class: Amino-acid biosynthesis

Regulator: Arginine repressor, gene argR (CBO1878), UniProt A5I302
  Location: Cytoplasm
  Function: Regulates arginine biosynthesis genes.

Sub-pathway: L-arginine from L-ornithine and carbamoyl phosphate
Step 2 of 3: Argininosuccinate synthase, gene argG (CBO2670), UniProt A5I5A4, EC 6.3.4.5
  L-citrulline + L-aspartate + ATP = 2-(N(omega)-L-arginino)succinate + AMP + diphosphate + H(+) [RHEA:10932]
  Location: Cytoplasm
  Evidence for the pathway: by sequence model
Step 3 of 3: Argininosuccinate lyase, gene argH (CBO2669), UniProt A5I5A3, EC 4.3.2.1
  2-(N(omega)-L-arginino)succinate = fumarate + L-arginine [RHEA:24020]
  Location: Cytoplasm
  Evidence for the pathway: by sequence model
